quercetin triglucoside biosynthesis (MetaCyc pathway; reactions matched in BKMS-react)

1. UDPglucose + quercetin = UDP + quercetin 3-O-glucoside
   enzyme: anthocyanidin 3-O-glucosyltransferase (EC 2.4.1.115); cinnamate beta-D-glucosyltransferase (EC 2.4.1.177) [Arabidopsis thaliana UGT84A1, UGT84A3, UGT84A4]; flavanone 7-O-beta-glucosyltransferase (EC 2.4.1.185) [Homo sapiens UGT3A2; Mus musculus Ugt3a2]; phenol beta-glucosyltransferase (EC 2.4.1.35); phlorizin synthase (EC 2.4.1.357); NDP-glycosyltransferase (EC 2.4.1.384) [Bacillus subtilis subsp. subtilis str. 168 yjiC]; flavonol 3-O-glucosyltransferase (EC 2.4.1.91) [Arabidopsis thaliana UGT71B1, UGT71C1, UGT71C4, UGT71D1, UGT73B3, UGT73B4, UGT73B5, UGT78D2, UGT76E12, UGT89B1]
   note: flavonol 3-O-glucosyltransferase; natural substrates
   ids: KEGG R02158; MetaCyc RXN1F-462; SABIO-RK 13061; BRENDA BS323087,BS445961
2. UDP-glucose + quercetin 3-O-beta-D-glucoside = UDP + quercetin 3-O-beta-D-glucosyl-(1-2)-beta-D-glucoside
   enzyme: flavonol-3-O-glucoside glucosyltransferase (EC 2.4.1.239); anthocyanidin 3-O-glucoside 2''-O-glucosyltransferase (EC 2.4.1.297)
   note: flavonol-3-O-glucoside glucosyltransferase; natural substrates
   ids: KEGG R06812; MetaCyc RXN-14000; BRENDA BS374864,BS435925
3. UDP-glucose + quercetin 3-O-beta-D-glucosyl-(1-2)-beta-D-glucoside = UDP + quercetin 3-O-beta-D-glucosyl-(1-2)-beta-D-glucosyl-(1-2)-beta-D-glucoside
   enzyme: flavonol-3-O-glycoside glucosyltransferase (EC 2.4.1.240)
   note: flavonol-3-O-glycoside glucosyltransferase; natural substrates
   ids: KEGG R06813; MetaCyc RXN-14001; BRENDA BS374865
Gene names in square brackets are Swiss-Prot proteins with that EC number.